L-threonine--[L-threonyl-carrier protein] ligase
Rhea reaction RHEA:61688

Enzyme classification: EC 6.2.1.70, L-threonine--[L-threonyl-carrier protein] ligase
Equation: holo-[peptidyl-carrier protein] + L-threonine + ATP = L-threonyl-[peptidyl-carrier protein] + AMP + diphosphate
Left side:
- holo-[peptidyl-carrier protein]: GENERIC:11480; reactive part O-(pantetheine-4'-phosphoryl)-L-serine residue (CHEBI:64479)
- L-threonine [L-threonine zwitterion]: CHEBI:57926; formula C4H9NO3, charge 0; SMILES C[C@@H](O)[C@H]([NH3+])C(=O)[O-]
- ATP [ATP(4−)]: CHEBI:30616; formula C10H12N5O13P3, charge -4; SMILES Nc1ncnc2c1ncn2[C@@H]1O[C@H](COP(=O)([O-])OP(=O)([O-])OP(=O)([O-])[O-])[C@@H](O)[C@H]1O
Right side:
- L-threonyl-[peptidyl-carrier protein]: GENERIC:15908; reactive part O-[S-(L-threonyl)pantetheine-4'-phosphoryl]-L-serine residue (CHEBI:144927)
- AMP [adenosine 5'-monophosphate(2−)]: CHEBI:456215; formula C10H12N5O7P, charge -2; SMILES Nc1ncnc2c1ncn2[C@@H]1O[C@H](COP(=O)([O-])[O-])[C@@H](O)[C@H]1O
- diphosphate [diphosphate(3−)]: CHEBI:33019; formula HO7P2, charge -3; SMILES O=P([O-])([O-])OP(=O)([O-])O
Reaction SMILES (left to right): *N[C@@H](COP(=O)([O-])OCC(C)(C)[C@@H](O)C(=O)NCCC(=O)NCCS)C(*)=O.C[C@@H](O)[C@H]([NH3+])C(=O)[O-].NC1=NC=NC2=C1N=CN2[C@@H]1O[C@H](COP(=O)([O-])OP(=O)([O-])OP(=O)([O-])[O-])[C@@H](O)[C@H]1O>>*N[C@@H](COP(=O)([O-])OCC(C)(C)[C@@H](O)C(=O)NCCC(=O)NCCSC(=O)[C@@H]([NH3+])[C@@H](C)O)C(*)=O.NC1=NC=NC2=C1N=CN2[C@@H]1O[C@H](COP(=O)([O-])[O-])[C@@H](O)[C@H]1O.O=P([O-])([O-])OP(=O)([O-])O
Status: approved, chemically balanced.
Cross-references: MetaCyc RXN-19441; MetaCyc RXN-19451; MetaCyc RXN-19453; KEGG R12774
Comment: Multi-step reaction: RHEA:33403 and RHEA:61692

Enzymes curated in Swiss-Prot (3 proteins, 3 organisms):
- Bacillus subtilis (strain 168): dhbF, Dimodular nonribosomal peptide synthase (P45745; physiological direction left-to-right; experimental; PMID:11112781)
- Pseudomonas entomophila (strain DSM 28517 / CCUG 61470 / CECT 7985 / L48): pmsD, Pseudomonine synthase PmsD (Q1IAL0; physiological direction left-to-right; experimental; PMID:18710233)
- Pseudomonas syringae pv. syringae: syrB1, Syringomycin synthase SyrB1 (Q52400; physiological direction left-to-right; experimental; PMID:16002467, PMID:9830033)

Literature: PMID:16002467, PMID:18710233
